A drug

## Properties
* Formula: C16H21Cl2N3O2
* Exact mass: 357.1011
* Mol weight: 358.26

## Efficacy
* Antineoplastic, Alkylating agent

## Targets
* DNA

## Class
* Antineoplastic
* DG01677  Alkylating agent
* DG01678  Nitrogen mustard analog

Name of this drug: Bendamustine (INN)
KEGG drug D07501
Also called: Treanda (TN)

## Classification
* Anatomical Therapeutic Chemical (ATC) classification > L ANTINEOPLASTIC AND IMMUNOMODULATING AGENTS > L01 ANTINEOPLASTIC AGENTS > L01A ALKYLATING AGENTS > L01AA Nitrogen mustard analogues > L01AA09 Bendamustine
* Drug groups > Antineoplastic > DG01677  Alkylating agent > DG01678  Nitrogen mustard analog > DG00678  Bendamustine

## Comment
* ATC code: L01AA09
* Chemical structure group: DG00678
* Product (DG00678): D07085<JP/US> D11661<JP>

## Cross-references
* CAS: 16506-27-7
* PubChem: 51091826
* LigandBox: D07501
* J-GLOBAL: J32.486H
